# L-Lactic acid Drug Metabolism Action Pathway (SMP0145135, PW146803)

Organism: Homo sapiens
Category: Drug Action

## Compounds and other labels in the diagram
L-Lactic acid